MNXR176963: 7-methylxanthosine nucleosidase

Reaction: H(+) + 7-methylxanthine + aldehydo-D-ribose = 7-methylxanthosine + H2O
Mass and charge balanced.
EC numbers: 3.2.2.25 (N-methyl nucleosidase)

The same reaction in each source database:
- ModelSEED rxn24323 (7-methylxanthosine nucleosidase; 7-methylxanthosine ribohydrolase; N-MeNase; N-methyl nucleosidase; N-methyl nucleoside hydrolase; RXN-7597.c; methylpurine nucleosidase): H2O + 7-Methylxanthosine = H+ + 7-Methylxanthine + RIBOSE
